Pathway: Linoleic acid metabolism - Homo sapiens (human)
KEGG pathway hsa00591
Organism: Homo sapiens (human) (Eukaryotes > Animals > Mammals > Primates)
Class: Metabolism > Lipid metabolism

Reactions:
- Phosphatidylcholine => Linoleate. Phosphatidylcholine + H2O <=> 1-Acyl-sn-glycero-3-phosphocholine + Linoleate (R07064, EC 3.1.1.4). Catalysed by secretory phospholipase A2: PLA2G10BP (100652777), PLA2G2D (26279), PLA2G2E (30814), PLA2G2C (391013), PLA2G3 (50487), PLA2G1B (5319), PLA2G2A (5320), PLA2G5 (5322), PLA2G2F (64600), PLA2G12A (81579), PLA2G10 (8399), PLA2G12B (84647); phospholipase B1, membrane-associated: PLB1 (151056); cytosolic phospholipase A2: PLA2G4B (100137049), PLA2G4E (123745), PLA2G4F (255189), PLA2G4D (283748), PLA2G4A (5321), PLA2G4C (8605), JMJD7-PLA2G4B (8681); calcium-independent phospholipase A2: PLA2G6 (8398); HRAS-like suppressor 3: PLAAT3 (11145), PLAAT2 (54979).
- Linoleate => (9Z,11E)-(13S)-13-Hydroperoxyoctadeca-9,11-dienoic acid. Linoleate + Oxygen <=> (9Z,11E)-(13S)-13-Hydroperoxyoctadeca-9,11-dienoic acid (R03626, EC 1.13.11.33). Catalysed by arachidonate 15-lipoxygenase: ALOX15 (246).
- Linoleate => 9(10)-EpOME. Linoleate + Oxygen + NADPH + H+ <=> 9(10)-EpOME + NADP+ + H2O (R07055, EC 1.14.14.1, 1.14.14.-). Catalysed by cytochrome P450 family 1 subfamily A2: CYP1A2 (1544); cytochrome P450 family 2 subfamily C: CYP2C19 (1557), CYP2C8 (1558), CYP2C9 (1559); cytochrome P450 family 2 subfamily E1: CYP2E1 (1571); cytochrome P450 family 2 subfamily J: CYP2J2 (1573); cytochrome P450 family 3 subfamily A: CYP3A4 (1576).
- Linoleate => 12(13)-EpOME. Linoleate + Oxygen + NADPH + H+ <=> 12(13)-EpOME + NADP+ + H2O (R07056, EC 1.14.14.1, 1.14.14.-). Catalysed by cytochrome P450 family 1 subfamily A2: CYP1A2; cytochrome P450 family 2 subfamily C: CYP2C19, CYP2C8, CYP2C9; cytochrome P450 family 2 subfamily E1: CYP2E1; cytochrome P450 family 2 subfamily J: CYP2J2; cytochrome P450 family 3 subfamily A: CYP3A4.

Compounds on the reference map, across all species:
Phosphatidylcholine; Arachidonate; Linoleate; Dihomo-gamma-linolenate; Rumenic acid; (9Z,11E)-(13S)-13-Hydroperoxyoctadeca-9,11-dienoic acid; (6Z,9Z,12Z)-Octadecatrienoic acid; Crepenynate; (9Z,12Z)-(11S)-11-Hydroperoxyoctadeca-9,12-dienoic acid; (7S,8S)-DiHODE; 13(S)-HODE; 13-OxoODE; 9-OxoODE; 9(S)-HODE; 9(10)-EpOME; 12(13)-EpOME; 9(S)-HPODE; 9,10-DHOME; 12,13-DHOME; 8(R)-HPODE; 12,13-Epoxy-9-hydroxy-10-octadecenoate; 9,12,13-TriHOME; 9,10-Epoxy-13-hydroxy-11-octadecenoate; 9,10,13-TriHOME; 9,10-12,13-Diepoxyoctadecanoate; 9,10-Dihydroxy-12,13-epoxyoctadecanoate; (8E,10R,12Z)-10-Hydroperoxy-8,12-octadecadienoate; 5S,8R-DiHODE; (9Z,11E)-12-[(1E)-Hex-1-en-1-yloxy]dodeca-9,11-dienoic acid

Drugs:
- Utreloxastat (JAN/USAN/INN)

Related pathways:
- Arachidonic acid metabolism

References:
- Nowak G et al. Linoleic acid epoxide promotes the maintenance of mitochondrial function and active Na+ transport following hypoxia. Toxicol Lett 147:161-75 (2004) doi:10.1016/j.toxlet.2003.11.002
- Shureiqi I et al. The 15-lipoxygenase-1 product 13-S-hydroxyoctadecadienoic acid down-regulates PPAR-delta to induce apoptosis in colorectal cancer cells. Proc Natl Acad Sci U S A 100:9968-73 (2003) doi:10.1073/pnas.1631086100
- Spiteller G. Do changes in the cell membrane structure induce the generation of lipid peroxidation products which serve as first signalling molecules in cell to cell communication? Prostaglandins Leukot Essent Fatty Acids 67:151-62 (2002) doi:10.1054/plef.2002.0413
- Jude AR et al. 13-hydroxy- and 13-oxooctadecadienoic acids: novel substrates for human UDP-glucuronosyltransferases. Drug Metab Dispos 29:652-5 (2001)
- Su C et al. A protein radical and ferryl intermediates are generated by linoleate diol synthase, a ferric hemeprotein with dioxygenase and hydroperoxide isomerase activities. J Biol Chem 273:20744-51 (1998) PMID:9694817
- Brodowsky ID et al. A linoleic acid (8R)-dioxygenase and hydroperoxide isomerase of the fungus Gaeumannomyces graminis. Biosynthesis of (8R)-hydroxylinoleic acid and (7S,8S)-dihydroxylinoleic acid from (8R)-hydroperoxylinoleic acid. J Biol Chem 267:14738-45 (1992) PMID:1634517
- Hamberg M and Hamberg G. Peroxygenase-Catalyzed Fatty Acid Epoxidation in Cereal Seeds (Sequential Oxidation of Linoleic Acid into 9(S),12(S),13(S)-Trihydroxy-10(E)-Octadecenoic Acid). Plant Physiol 110:807-815 (1996) doi:10.1104/pp.110.3.807
- Moghaddam M et al. Novel metabolic pathways for linoleic and arachidonic acid metabolism. Biochim Biophys Acta 1290:327-39 (1996) PMID:8765137
